Regulon: IdeR regulon
Species: Clostridium scindens ATCC 35704
Database: RegPrecise 3
Biological process: Iron homeostasis
Effector: Iron ion, (Fe2+)
Regulator family: DtxR
Regulator locus tag: CLOSCI_00926
Regulog: IdeR - Clostridia-3
Regulator type: Transcription factor
Regulation mode: repressor
Size: 10 genes in 5 operons
Method: comparative genomics reconstruction; positions are relative to the first gene's start codon

Regulated operons:
- CLOSCI_00921-COG2217. Site: ACAGTTAGCATTGACTATCTGA at -171 (score 4.4). Genes: CLOSCI_00921: hypothetical protein; COG2217 (CLOSCI_00920): Cation transporting ATPase.
- feoB-CLOSCI_00923-fur. Site: TACGTTAGTATATACTAATTAA at -71 (score 6.1). Genes: feoB (CLOSCI_00924): Ferrous iron transport protein B; CLOSCI_00923: hypothetical protein; fur (CLOSCI_00922): Transcriptional regulator for iron transport and metabolism, Fur family.
- CLOSCI_00925. Site: ATGATGAGAATATACTAACTAC at -101 (score 5.8). Genes: CLOSCI_00925: hypothetical protein.
- CLOSCI_00929-COG0716-PF10087. Site: ATAGTTAGTCGCAACTAATAAT at -65 (score 4.4). Genes: CLOSCI_00929: hypothetical protein; COG0716 (CLOSCI_00928): Flavodoxins; PF10087 (CLOSCI_00927): Uncharacterized protein conserved in bacteria.
- ideR. Site: GTAGTTAGTATATTCTCATCAT at -161 (score 5.5). Genes: ideR (CLOSCI_00926): Predicted iron-dependent repressor, DtxR family.
